One subsystem of OptFlux repository model iJK849, a genome-scale metabolic model of an organism that the file does not name: 1 reaction.

1. THBTSYN
   ptht + 2 NADPH -> 2 NADP+ + thbt  (cytosol)

Subsystem: tetrahydrobiopterin